Evx1os (MGI:MGI:1917843)
GO-CAM causal activity model. Organism: Mus musculus.

Annotated activities:
- Evx1os has chromatin binding [direct assay: PMID 18562676]
- Evx1os has no recorded biological process [no data found: GO_REF:0000015]
- Evx1os has protein binding; input Kansl1 [physical interaction: PMID 18562676]
Other statements:
- Evx1os (part of histone methyltransferase complex) [direct assay: PMID 18562676]